Miox: innate immunity interactions
Curated in InnateDB. Organism: Mus musculus.

- Complex of 291 interactors (physical association; G3bp1 rna, Mug1 rna, Sepsecs rna, Kif24 rna, Rtn3 rna, Tmem210 rna, Bpifb5 rna, Bcas1 rna, Mamld1 rna, 4933411K16Rik rna, Mfge8 rna, Tead3 rna, Cope rna, P4htm rna, Dnttip1 rna, Rab11fip2 rna, Dnajc10 rna, Src rna, Fbxo28 rna, Fstl4 rna, Mrpl15 rna, Zc3h10 rna, Mob3b rna, Mt4 rna, Bdkrb1 rna, Hmox1 rna, 6030452D12Rik rna, Ubr3 rna, Ikbke rna, Ctnna1 rna, Dcaf7 rna, Kndc1 rna, Camk1g rna, Dcaf5 rna, Hira rna, Ranbp2 rna, Kpnb1 rna, Mink1 rna, BC025446 rna, 1700019G17Rik rna, Ddx17 rna, Taar9 rna, Pgf rna, Mapk8ip2 rna, Rps2 rna, Slc25a4 rna, Chid1 rna, Slc25a1 rna, Pycrl rna, Tmprss3 rna, Gm6460 rna, Draxin rna, Tnxb rna, Fus rna, Rangap1 rna, Stk17b rna, Gtpbp6 rna, Fgfr4 rna, Miox rna, 2310061C15Rik rna, Tnrc6c rna, Nlrc5 rna, Epn1 rna, Dlst rna, Neu1 rna, Asb13 rna, Rere rna, Luc7l2 rna, Srsf1 rna, Ccnc rna, Ebf4 rna, Chd4 rna, Mknk2 rna, Hadh rna, Scarf2 rna, 2310036O22Rik rna, Acsf2 rna, Cxcr4 rna, Ddi2 rna, Mtch2 rna, Zfp692 rna, Ifngr2 rna, March6 rna, Rundc3a rna, Snhg3 rna, Kpna2 rna, Sox15 rna, BC005537 rna, Hdac10 rna, Pcsk7 rna, Npm3 rna, Pfkl rna, Gabarap rna, Serpina10 rna, Ddx51 rna, Sdk2 rna, Csnk1g2 rna, Pi4ka rna, Rnf115 rna, Sumo3 rna, Gnpat rna, Masp2 rna, Tbrg4 rna, Vamp2 rna, Sdf2l1 rna, Alg9 rna, Cth rna, Parvg rna, Tssk5 rna, Sh3rf1 rna, Zranb2 rna, Sec24c rna, Recql5 rna, Psmd6 rna, Parl rna, Rsl24d1 rna, Rnf5 rna, Mdn1 rna, Rab4b rna, Rexo1 rna, Thumpd3 rna, Atp13a2 rna, Pou2af1 rna, Timm23 rna, Chd3 rna, Tmbim6 rna, Ifrd2 rna, Srsf5 rna, Gnas rna, Smg5 rna, Hnrnpab rna, Mal rna, Pex19 rna, Srpr rna, Rnf4 rna, Olfr1163 rna, Traf2 rna, Bap1 rna, Aspa rna, Shisa5 rna, Acaca rna, Ddx50 rna, Olfr684 rna, Rbx1 rna, Coq6 rna, Dtnb rna, Eif4g1 rna, Morc2a rna, Opn5 rna, Anapc2 rna, Lrrc33 rna, Rabggtb rna, Pdia6 rna, Tcf3 rna, Glt8d1 rna, Wdr61 rna, Inhbb rna, Adnp2 rna, Ilf3 rna, Ubp1 rna, Ranbp3 rna, R3hdm1 rna, Mcm7 rna, Xrn2 rna, Hiat1 rna, Mcm4 rna, Pa2g4 rna, P2rx4 rna, Dand5 rna, Slc29a1 rna, Elovl1 rna, Ccna2 rna, Rbm38 rna, Dtymk rna, Appbp2 rna, ORF61 rna, Mef2d rna, Mkrn1 rna, Tkt rna, Ddx49 rna, Dgkz rna, Amy1 rna, Nat10 rna, Ankzf1 rna, Cabin1 rna, Ptp4a2 rna, Lactb2 rna, Pml rna, Imp3 rna, Polr2d rna, Bst2 rna, Emd rna, 2010204K13Rik rna, D4Wsu53e rna, Lrrc71 rna, Rcl1 rna, Arhgap23 rna, Ahcy rna, Bhlhe40 rna, Cyb5r1 rna, Bag3 rna, Ivns1abp rna, Lphn1 rna, Ak2 rna, Spcs3 rna, Tug1 rna, Nedd8 rna, B4galt1 rna, Pitpnm2 rna, 2410001C21Rik rna, Actc1 rna, Rasal1 rna, Rnf123 rna, TDPOZ1 rna, 1300001I01Rik rna, Xrcc6bp1 rna, Rer1 rna, Cyb5b rna, Pcnp rna, Stmn1 rna, Nup62 rna, Gna11 rna, Ncapd2 rna, Dpp7 rna, Vipas39 rna, Arfgap1 rna, Cd72 rna, Mll2 rna, Klhdc2 rna, Mll3 rna, Rmnd1 rna, 2810008D09Rik rna, Wdr77 rna, Slc35c2 rna, Tlk2 rna, Pdcd6 rna, Irf3 rna, Rgl2 rna, Rrnad1 rna, Clk1 rna, BC005624 rna, Zcchc17 rna, Fermt3 rna, Dync1li1 rna, Ing4 rna, Ace rna, Mettl22 rna, Tef rna, Dnaja3 rna, Pafah1b3 rna, Pdcd11 rna, Atp2a1 rna, Sall1 rna, Ctsa rna, Atg4d rna, Rbm6 rna, Slc25a12 rna, Psmb7 rna, Dctn2 rna, Ino80 rna, Chtop rna, Fbxl3 rna, Bmi1 rna, Csnk1d rna, Arl1 rna, Clcn4-2 rna, Tuba3a rna, Oxct1 rna, Trim25 rna, Tbc1d23 rna, Pnp rna, Mbtd1 rna, Trim11 rna, Akt3 rna, Kif1c rna, Prpsap1 rna, Smap2 rna, Larp1 rna, Olfr456 rna, Supt4h1 rna, Spata2 rna, Uhrf1bp1l rna, Sae1 rna). rna immunoprecipitation, B cell, spleen, PMID 23553835